Curated chemical-gene interactions, Comparative Toxicogenomics Database
Organism: Homo sapiens

The compound binds to protein:
- CXCL12 (PMID 32766282)

Interactions in context:
- CXCL12 protein affects the reaction [the compound results in increased activity of CXCR4 protein] (PMID 32766282)

Compound: fosfosal (MeSH C000380)
